IL1R1+IL1RAP
Organism: Homo sapiens
Identifier: complex of P14778_Q9NPH3

Regulation collected from pathway and interaction resources:
IL1B (Interleukin-1 beta) activates IL1R1+IL1RAP [CellChatDB, HPMR, ICELLNET, KEGG-MEDICUS; PMID 62193, 9062193, 9820540, 20959797, 24332029]
IL1A (Interleukin-1 alpha) activates IL1R1+IL1RAP [CellChatDB, DLRP, HPMR, ICELLNET, KEGG-MEDICUS; PMID 2946959, 9820540, 20959797, 24332029]

Intercellular roles and location: adhesion, cell adhesion, cell surface, ecm, ligand, plasma membrane, plasma membrane transmembrane, receptor, secreted, transmembrane